Organism: Homo sapiens

Causal relations, from stimulus to outcome:
- Wnt (protein family: WNT10B, WNT7A, WNT9A, WNT9B, WNT11, WNT1, WNT2, WNT5A, WNT3, WNT3A, WNT4, WNT7B, WNT2B, WNT8B, WNT10A, WNT8A, WNT5B, WNT16, WNT6) [extracellular] up-regulates the activity of Frizzled (protein family) [receptor] by binding.
  Evidence (PMID 23290138; Homo sapiens): Wnt proteins bind to the frizzled receptors and lrp5/6 co-receptors, and through stabilizing the critical mediator betBeta-catenin, initiate a complex signaling cascade that plays an important role in regulating cell proliferation and differentiation.
- Wnt (protein family) [extracellular] up-regulates the activity of LPR5/6 (complex) [receptor] by binding.
  Evidence (PMID 23209147; Homo sapiens): FZD and LRP5/6 transduce Wnt signal via engaging downstream cytoplasmic components, among which two scaffolding proteins, Dishevelled and Axin, have prominent roles.
- CSNK1A1 (Casein kinase I isoform alpha) down-regulates CTNNB1 by phosphorylation at Ser45 (GATTTAPsLSGKGNP).
  Evidence (PMID 20419129; Homo sapiens): Specifically, ck1_ phosphorylates _-catenin at s45, which primes this n-terminal region for subsequent phosphorylations by gsk3 at t41, s37 and s33 [7]. These latter two phosphorylations are recognized by the e3-ligase component, _-trcp, for ultimate ubiquitylation and destruction by the proteosome
- RNF146 (E3 ubiquitin-protein ligase RNF146) down-regulates the quantity of GSK3B/Axin/APC (complex) by ubiquitination.
  Evidence (PMID 21799911; Homo sapiens, HEK-293 cell): By RNAi screening, we identified the RNF146 RING-type ubiquitin E3 ligase as a positive regulator of Wnt signaling that operates with tankyrase to maintain low steady-state levels of Axin proteins.
- LPR5/6 (complex: LRP5, LRP6) [receptor] down-regulates the activity of GSK3B/Axin/APC (complex) by binding.
  Evidence (PMID 19107203; Homo sapiens; PPPSPxS motif in LRP6/5 must be phosphorylated.): These observations demonstrate that phosphorylated lrp6/5 both recruits and directly inhibits gsk3beta using two distinct portions of its cytoplasmic sequence. binding of wnts to the coreceptors frizzled and lrp6/5 leads to phosphorylation of pppspxs motifs in the lrp6/5 intracellular region and the inhibition of gsk3beta bound to the scaffold protein axin.
- Frizzled (protein family: FZD9, FZD6, FZD7, FZD5, FZD2, FZD8, FZD3, FZD4, FZD10, FZD1) [receptor] up-regulates DVL1 by binding.
  Evidence (PMID 19279717): Wnt signaling is transduced through Fz independent of LRP5/6 leading to the activation of Dsh.
- CTNNB1 (Catenin beta-1) up-regulates the activity of LEF1 [nuclear factor] by binding.
  Evidence (PMID 15735151; Homo sapiens, T-lymphocyte): Activated dvl binds and inhibits the phosphorylation of beta catenin by gsk3beta/alfa, blocking beta catenin degradation), so that beta catenin accumulates and translocates to the nucleus, where it interacts with the t cell specific factor (tcf)/lymphoid enhancer binding factor 1 (lef-1) transcription factor and induces the transcription of target genes such as c-jun, c-myc, and cyclin d1
- CTNNB1 up-regulates Proliferation (phenotype) (indirect).
  Evidence (PMID 23645839; Homo sapiens): For example, prostaglandin E2 (PGE2), 1 of the major metabolites downstream of both COX-1 and COX-2, has been shown to activate β-catenin–dependent signaling in hematopoietic stem cells (HSCs) and promote HSC expansion
  Evidence (PMID 18697834; Homo sapiens): we showed that β-catenin, a key component of the canonical Wnt-signalling cascade, is present in quiescent satellite cells in the inactive form, but subsequently becomes activated following satellite-cell activation. This observation suggests that the proliferation initiated by the Wnt-signalling cascade does not have to rely on transcription of β-catenin, but rather on activation of this protein, which is already present within the quiescent satellite cells.
- GSK3B/Axin/APC (complex: AXIN1, APC, GSK3B) down-regulates the activity of CTNNB1 by phosphorylation at Ser33 (QQQSYLDsGIHSGAT), Thr41 (GIHSGATtTAPSLSG), Ser37 (YLDSGIHsGATTTAP).
  Evidence (PMID 11955436; Homo sapiens): Wnt regulation of beta-catenin degradation is essential for development and carcinogenesis. beta-catenin degradation is initiated upon amino-terminal serine/threonine phosphorylation, which is believed to be performed by glycogen synthase kinase-3 (GSK-3) in complex with tumor suppressor proteins Axin and adnomatous polyposis coli (APC).
- DVL1 (Segment polarity protein dishevelled homolog DVL-1) down-regulates the activity of GSK3B/Axin/APC (complex) by binding.
  Evidence (PMID 20837657; Homo sapiens): In canonical wnt signaling, dsh phosphorylation inhibits the apcaxingsk3 complex, leading to beta-catenin stabilization.
- LEF1 (Lymphoid enhancer-binding factor 1) [nuclear factor] up-regulates Proliferation (phenotype) (indirect).
  Evidence (PMID 17081971; Homo sapiens): The interaction of beta-catenin with the N terminus of tcf/lef transiently converts it into an activator, translating the Wnt signal into the transient transcription of Tcf target genes. The Wnt pathway has distinct transcriptional outputs, which are determined by the identity of the responding cell, and range from cell proliferation and survival to the terminal differentiation of postmitotic cells.
- LEF1 [nuclear factor] increases the expression of MYC [nuclear factor] by transcriptional regulation (indirect).
  Evidence (PMID 19653274; Homo sapiens): Expression of Lef-1 FL, but not the newly identified Lef-1 Deltaexon VI, induced the expression of the cell cycle regulating proteins c-myc and cyclin D1 in cooperation with beta-catenin and it enhanced cell proliferation
- MYC (Myc proto-oncogene protein) [nuclear factor] up-regulates Proliferation (phenotype) (indirect).
  Evidence (PMID 21408055; Homo sapiens, skeletal muscle): We have demonstrated that following muscle damage, phosphorylated STAT3 (p-STAT3) in SCs increases early (within one hour), inducing downstream target genes (i.e. GP130 and SOCS3), which further regulate the increase in STAT3 production and response (as induced via IL-6), leading to increased cMyc expression, which drives cell proliferation

Genes: APC, AXIN1, CSNK1A1, CTNNB1, DVL1, FZD1, FZD10, FZD2, FZD3, FZD4, FZD5, FZD6, FZD7, FZD8, FZD9, GSK3B, LEF1, LRP5, LRP6, MYC, RNF146, WNT1, WNT10A, WNT10B, WNT11, WNT16, WNT2, WNT2B, WNT3, WNT3A, WNT4, WNT5A, WNT5B, WNT6, WNT7A, WNT7B, WNT8A, WNT8B, WNT9A, WNT9B

Pathway: Wnt in cancer
SIGNOR pathway: SIGNOR-WC